Robinow syndrome
KEGG disease H00485
Category: Congenital malformation

Robinow syndrome (RS) is a rare genetically heterogeneous condition characterized by hypertelorism, nasal features (large nasal bridge, short upturned nose, and anteverted nares), midface hypoplasia, mesomelic limb shortening, brachydactyly, clinodactyly, micropenis, and short stature. Both autosomal recessive and autosomal dominant inheritance have been described. The phenotypic presentation in both types of RS overlaps; however, subtle variances in the severity of craniofacial, musculoskeletal, cardiovascular, and urogenital characteristics may be present. In general, autosomal recessive RS (RRS) patients have more severe dysmorphology than autosomal dominant RS (DRS), especially in the musculoskeletal system.

Genes
* (RRS1) ROR2 (receptor tyrosine kinase like orphan receptor 2)
* (RRS2) NXN (nucleoredoxin)
* (DRS1) WNT5A (Wnt family member 5A)
* (DRS2) DVL1 (dishevelled segment polarity protein 1)
* (DRS3) DVL3 (dishevelled segment polarity protein 3)

Pathways
* Wnt signaling pathway (hsa04310)

Networks
* WNT signaling (nt06505)

Classification
* Human diseases in ICD-11 classification > 20 Developmental anomalies > Multiple developmental anomalies or syndromes > LD24  Syndromes with skeletal anomalies as a major feature
* Pathway-based classification of diseases > Signal transduction > nt06505  WNT signaling

Cross-references
* ICD-11: LD24.A
* MeSH: C562492 C535863
* OMIM: 268310 180700 616331 616894 618529

References
* Mundlos S. The brachydactylies: a molecular disease family. Clin Genet 76:123-36 (2009) doi:10.1111/j.1399-0004.2009.01238.x
* Patton MA and Afzal AR. Robinow syndrome. J Med Genet 39:305-10 (2002) PMID:12011143 [RRS1]
* Bacino C. ROR2-Related Robinow Syndrome GeneReviews (1993) PMID:20301418 [RRS1]
* Beiraghi S et al. Craniofacial and intraoral phenotype of Robinow syndrome forms. Clin Genet 80:15-24 (2011) doi:10.1111/j.1399-0004.2011.01683.x
* Mazzeu JF et al. Clinical characterization of autosomal dominant and recessive variants of Robinow syndrome. Am J Med Genet A 143:320-5 (2007) doi:10.1002/ajmg.a.31592
* Person AD et al. WNT5A mutations in patients with autosomal dominant Robinow syndrome. Dev Dyn 239:327-37 (2010) PMID:19918918 [DRS1]
* White J et al. DVL1 frameshift mutations clustering in the penultimate exon cause autosomal-dominant Robinow syndrome. Am J Hum Genet 96:612-22 (2015) PMID:25817016 [DRS2]
* White JJ et al. DVL3 Alleles Resulting in a -1 Frameshift of the Last Exon Mediate Autosomal-Dominant Robinow Syndrome. Am J Hum Genet 98:553-61 (2016) PMID:26924530 [DRS3]
* White JJ et al. WNT Signaling Perturbations Underlie the Genetic Heterogeneity of Robinow Syndrome. Am J Hum Genet 102:27-43 (2018) PMID:29276006 [RRS1/2, DRS1/2/3]
